Automatic matches of the figure's words to Drosophila melanogaster gene names (unchecked): arg, On, how, qua, Apc

Caption: Evolutionarily conserved RNA-binding protein Quaking (Qki) and its role during later stages of neocortical development. (A) Domain structures of Qki in Drosophila melanogaster, Caenorhabditis elegans, Mus musculus, Mustela putorius furo, and Homo sapiens according to https://www.uniprot.org or https://www.ncbi.nlm.nih.gov/. The RNA-binding motif K homology (KH) domain is colored in red, Quaking (QUA; QUA1 involved in homodimerization and QUA2 involved in RNA binding) domains are labeled in cyan, and nuclear localization signal motif is in rose. The UniProtKB of NCBI accession numbers are indicated below for Qki protein in D. melanogaster: held out wings (HOW) (NP_524447.2); C. elegans: Germline Defective-1 (GLD-1) (Q17339), M. musculus: Qki (Q9QYS9); M. putorius furo: Qki (XP_004769624.1); and H. sapiens: QKI (Q96PU8). (B) Qki is selectively expressed in proliferative regions in the developing neocortex where it promotes the cell fate switch from neurons toward glial cells. Qki synergistically controls the expression of gliogenic regulons (shown in box at bottom center) by binding targets’ 3′UTRs and stabilizing target mRNAs associated with glia-, astrocyte-, oligodendrocyte precursor-, astrocyte precursor-, oligodendrocyte-, and astrocyte-specific genes, as well as cell-surface signaling receptors, and endocytosis pathway genes.
Paper: Evolution of the Neocortex Through RNA-Binding Proteins and Post-transcriptional Regulation. Iva Salamon, et al. Front Neurosci. 2021;15:803107. PMC8784817, F9
Pathway figure: Evolution of the Neocortex Through RNA-Binding Proteins and Post-transcriptional Regulation
